MNXR166453: [methylamine--corrinoid protein] Co-methyltransferase

Reaction: methyl-Co(III)-[methylamine-specific corrinoid protein] + NH4(+) = Co(I)-[methylamine-specific corrinoid protein] + methylamine
Not balanced or not checked.
Compounds:
- methyl-Co(III)-[methylamine-specific corrinoid protein] (MNXM1090250; rheaG:11120)
- NH4(+) (MNXM729302; chebi:28938), H4N, charge 1, SMILES [H][N+]([H])([H])[H]
- Co(I)-[methylamine-specific corrinoid protein] (MNXM1090251; rheaG:11121)
- methylamine (MNXM255; chebi:59338), CH6N, charge 1, SMILES [H]C([H])([H])[N+]([H])([H])[H]
EC numbers: 2.1.1.248 ([methylamine--corrinoid protein] Co-methyltransferase)

The same reaction in each source database:
- Rhea 26059: Co(I)-[methylamine-specific corrinoid protein] + methylamine + H(+) = methyl-Co(III)-[methylamine-specific corrinoid protein] + NH4(+)
